Candidate Homo sapiens genes, from OCR of the figure and alias matching: WNT10A, WNT3, WNT5B, WNT3A, WNT7B, WNT6, WNT2B, WNT7A, WNT9B, WNT11, WNT8A, TGFB1, WNT5A, WNT2, WNT1, WNT10B, TGFB2, TGFB3, WNT16, WNT4, FOXO1, WNT9A, CTNNB1, WNT8B

Caption: A and B: In these pathways a green color represents down regulation by MPA and a red color represents up regulation by MPA. Signaling pathways were provided by Ingenuity Pathway Assist Software© and individual gene expression levels are available in . C: Western blot showing FOXO1 expression in the IKPRA-1, IKPRB-1, IKPRAB-36 and IKLV-8 cell lines cultured in the absence (control) or presence (MPA) of 1 nM MPA. *indicates significant regulation in the micro-array analysis ().
Paper: Progesterone Inhibits Epithelial-to-Mesenchymal Transition in Endometrial Cancer. Paul H. van der Horst, et al. PLoS One. 2012;7(1):e30840. PMC3266274, F5
Pathway figure: Progesterone Inhibits Epithelial-to-Mesenchymal Transition in Endometrial Cancer
